hsa-miR-4482-5p
Homo sapiens, miRTarBase

Content: experimentally tested microRNA to target interactions; genes are those of the organism named

Weak evidence from HITS-CLIP, PMID 19536157 (2):
- SARM1 (sterile alpha and TIR motif containing 1)
- NEGR1 (neuronal growth regulator 1)

Weak evidence from HITS-CLIP, PMID 23313552 (7):
ZFPM1, ZYG11A, ITGA5, CDK6, TRIM58, SLC35E1, ZNF785

Weak evidence from HITS-CLIP, PMID 23706177 (1):
- STAT2 (signal transducer and activator of transcription 2)

Weak evidence from HITS-CLIP, PMID 23824327 (7):
- ABCA12 (ATP binding cassette subfamily A member 12)
- FHL2 (four and a half LIM domains 2)
- FUS (FUS DNA/RNA binding protein)
- KCTD7 (potassium channel tetramerization domain containing 7)
- PNRC1 (proline rich nuclear receptor coactivator 1)
- PRXL2A (peroxiredoxin like 2A)
- RBM27 (RNA binding motif protein 27)

Weak evidence from HITS-CLIP, PMID 27418678 (1):
YIPF4

Weak evidence from PAR-CLIP, PMID 20371350 (8):
ATF7IP, HSPA5, L2HGDH, PRIM1, SDE2, ZDHHC18, ZNF670, ZRANB1

Weak evidence from PAR-CLIP, PMID 21572407 (1):
VGLL2

Weak evidence from PAR-CLIP, PMID 22012620 (4):
CCDC80 GARIN1A SETD7 TMEM74B

Weak evidence from PAR-CLIP, PMID 22100165 (1):
WNK3

Weak evidence from PAR-CLIP, PMID 22291592 (2):
- PRMT3 (protein arginine methyltransferase 3)
- GRIN2A (glutamate ionotropic receptor NMDA type subunit 2A)

Weak evidence from PAR-CLIP, PMID 23446348 (2):
- NIPAL1 (NIPA like domain containing 1)
- DDX19B (DEAD-box helicase 19B)

Weak evidence from PAR-CLIP, PMID 23592263 (6):
ARL8A, REL, SF3B3, POLQ, TAF13, TNRC6B

Weak evidence from PAR-CLIP, PMID 23708386 (1):
RHEBL1

Weak evidence from PAR-CLIP, PMID 24398324 (3):
ODF2L ORC4 SMCR8

Weak evidence from PAR-CLIP, PMID 26701625 (2):
- RAB1B (RAB1B, member RAS oncogene family)
- RGP1 (RGP1 partner of RAB6A GEF complex)

Weak evidence from PAR-CLIP, PMID 27292025 (4):
- GTF3C6 (general transcription factor IIIC subunit 6)
- NNT (nicotinamide nucleotide transhydrogenase)
- ORAI2 (ORAI calcium release-activated calcium modulator 2)
- PIK3R2 (phosphoinositide-3-kinase regulatory subunit 2)
